Target: CCAR2
Organism: Homo sapiens
Identifier: Q8N163
Protein name: Cell cycle and apoptosis regulator protein 2

Regulation collected from pathway and interaction resources:
- ATM (Serine-protein kinase ATM) activates CCAR2 [REACH, Reactome, SIGNOR, SPIKE, Sparser, iPTMnet; PMID 22735644, 24567900, 26158765, 26194823, 27503537, 32034146, 17525332]
- ATR (Serine/threonine-protein kinase ATR) activates CCAR2 [PhosphoSite, Reactome, SIGNOR, SPIKE, Sparser, iPTMnet, phosphoELM; PMID 24126058, 26657080, 22735644, 24567900, 26158765, 18077418]
- IKBKB (Inhibitor of nuclear factor kappa-B kinase subunit beta) acts on CCAR2 [HPRD, NetPath, PhosphoPoint, SPIKE; PMID 14743216, 17145710]
- MAP3K3 (Mitogen-activated protein kinase kinase kinase 3) acts on CCAR2 [PhosphoPoint, SPIKE; PMID 14743216, 17145710]
- CSNK2A1 (Casein kinase II subunit alpha) activates CCAR2 [SIGNOR, iPTMnet; PMID 24962073]
- CSNK2A2 (Casein kinase II subunit alpha') activates CCAR2 [SIGNOR, iPTMnet; PMID 24962073]
- Signalling regulators without a cited paper, each inhibits CCAR2: MCC [KEGG]
- HIF1A (Hypoxia-inducible factor 1-alpha) regulates transcription of CCAR2 [HTRIdb; PMID 19828020]
- SIRT1 (NAD-dependent protein deacetylase sirtuin-1) represses transcription of CCAR2 [TRRUST; PMID 23892437]
- Phosphorylation at Thr454 by ATM [REACH, Reactome, SIGNOR, Sparser; PMID 22735644, 24567900, 26158765, 26194823, 27503537, 32034146]; ATR [PhosphoSite, Reactome, SIGNOR, Sparser, phosphoELM; PMID 22735644, 24567900, 26158765]; CSNK2A2 [SIGNOR; PMID 24962073]; CSNK2A1 [SIGNOR; PMID 24962073]
- Binding partners, no direction known: HSPA8 [HINT, Lit-BM-17; PMID 33961781, 22365833, 26186194]; MYC [HINT, IntAct, Lit-BM-17, SPIKE; PMID 17314511, 17353931, 22190494]; SMPDL3A [HPRD, SPIKE; PMID 12442002, 16189514]; TRADD [HINT, SPIKE; PMID 14743216, 30561431, 17145710]; ZNF335 [IntAct, Lit-BM-17; PMID 19131338]

Intercellular roles and location: intracellular, transmembrane